CAD: innate immunity interactions
Curated in InnateDB. Organism: Homo sapiens.

CAD interacts with NOD2 (physical association). anti bait coimmunoprecipitation, epithelial cell, colorectal cancer cell line, PMID 22387394
CAD interacts with SMAD2 (physical association). tandem affinity purification, keratinocyte, keratinocyte cell line, PMID 18729074; affinity chromatography technology, PMID 18729074
RICTOR interacts with CAD (physical association). coimmunoprecipitation, kidney cell line, PMID 17461779